STOML2: innate immunity interactions
Curated in InnateDB. Organism: Homo sapiens.

- ADRB2 interacts with STOML2 (physical association). coimmunoprecipitation, epithelial cell, embryonic kidney cell line, PMID 23798571
- APP interacts with STOML2 (physical association). protein array, PMID 21832049
- STOML2 interacts with YWHAE (physical association). anti tag coimmunoprecipitation, epithelial cell, embryonic kidney cell line, PMID 20462248; affinity chromatography technology, PMID 20462248
- SUZ12 interacts with STOML2 (physical association). anti bait coimmunoprecipitation, epithelial cell, prostate gland, PMID 24457600; affinity chromatography technology, PMID 24457600